EMX2 (empty spiracles homeobox 2)
Signalling relations curated in SPIKE. Organism: Homo sapiens.

- Upstream: NF-Y activates (+) EMX2 by transcription regulation [Testa 2005, PMID 15647281]
- Interacts with: EIF4E (Y2H) [PMID 17145710]; RBM10 (IP) [PMID 16713569]